Relations of Homo sapiens CAT in PathBank, through Pathway Commons
Pathway Commons derived these pairs by rule from the database's reactions. Any PMIDs belong to those reactions, and may not test the pair.

CAT catalyses a step that follows the step catalysed by DAO [PMID 1999334, 8103425, 8769411, 9153402, 10656833, 10666617 and 8 more]; DDO [PMID 1601857, 1999334, 9163533, 9820813, 10656833, 20603179 and 1 more]; PIPOX [PMID 1999334, 8769411, 10642506, 10656833, 10666617, 10772957 and 6 more]; XDH [PMID 6094556, 8670112, 8769411, 10666617, 12637268, 12872997 and 6 more].
CAT catalyses a step that precedes the step catalysed by ATAD1; NUDT12.